CMP-3-deoxy-D-manno-octulosonate biosynthesis in Rickettsia felis (strain ATCC VR-1525 / URRWXCal2) (Rickettsia azadi)

Class: Nucleotide-sugar biosynthesis

Sub-pathway: CMP-3-deoxy-D-manno-octulosonate from 3-deoxy-D-manno-octulosonate and CTP
Step 1 of 1: 3-deoxy-manno-octulosonate cytidylyltransferase, gene kdsB (RF_0594), UniProt Q4ULX8, EC 2.7.7.38
  3-deoxy-alpha-D-manno-oct-2-ulosonate + CTP = CMP-3-deoxy-beta-D-manno-octulosonate + diphosphate [RHEA:23448]
  Location: Cytoplasm
  Function: Activates KDO (a required 8-carbon sugar) for incorporation into bacterial lipopolysaccharide in Gram-negative bacteria.
  Evidence for the pathway: by sequence model
